Prkaca (protein kinase cAMP-activated catalytic subunit alpha)
Rattus norvegicus, PhosphoSitePlus kinase-substrate dataset

Notation: residue and position, then seven residues on each side, with modifiable residues in lower case

Substrates (209):
- Slc14a2: S486 TVFPRRKsVFHIEWS (in vivo, human kinase); S499 WSsIRRRsKVFGKSE (in vivo, human kinase); S486 TVFPRRKsVFHIEWS (in vivo)
- Pfkl: T773 LEHVTRRtLsIDKGF (in vitro, human kinase)
- Myl9: S20 KRPQSAtsNVFAMFD (in vitro, cow kinase); T19 KKRPQSAtsNVFAMF (in vitro, cow kinase)
- Bad: S156 GRELRRMsDEFEGSF in Bcl-2_BAD (in vivo); S137 PFRGRsRsAPPNLWA in Bcl-2_BAD (in vitro); S113 ETRSRHssYPAGtEE in Bcl-2_BAD (in vitro)
- Nppa: S128 PRSLRRSsCFGGRID in ANP (in vitro)
- Prkaa1: S496 AtPQRSGsISNYRSC in AdenylateSensor (in vitro, human kinase); S496 AtPQRSGsISNYRSC in AdenylateSensor (in vivo)
- Gphn: S337 NILRAsHsAVDITKV (in vitro, human kinase)
- Serpina1: S45 SPTYRKIsSNLADFA (in vitro, cow kinase)
- Arhgef7: S516 RKPERKPsDEEFAVR in RhoGEF67_u2 (in vivo and in vitro, human kinase); T526 EFAVRKStAALEEDA in RhoGEF67_u2 (in vivo and in vitro, human kinase)
- Dync1li1: T213 AsPQRRAtAAQEDRD in DLIC (in vivo and in vitro, human kinase)
- Chrna4: S472 LIKARSLsVQHVPSS in Neur_chan_memb (in vitro, human kinase); S491 EDGIRCRsRSIQYCV in Neur_chan_memb (in vitro, human kinase); S365 LLFMKRPsVVKDNCR in Neur_chan_memb (in vitro, human kinase)
- Kcnj3: T407 PsKLQKItGREDFPK (in vitro, human kinase); S385 NSKERHNsVECLDGL (in vitro, human kinase); S401 DISTKLPsKLQKItG (in vitro, human kinase)
- Krt8: S43 SsFsRVGsssssFRG in Keratin_2_head (in vitro, human kinase); S13 TQKsYKMsTSGPRAF in Keratin_2_head (in vitro, human kinase); S24 PRAFssRsFtsGPGA in Keratin_2_head (in vitro, human kinase); S426 YAGGLSSsYGGLTsP (in vitro, human kinase); S9 sVRVTQKsYKMsTSG in Keratin_2_head (in vitro, human kinase); S417 SIHTKTTsGYAGGLS (in vitro, human kinase); S37 GARIsSSsFsRVGss in Keratin_2_head (in vitro, human kinase); S34 sGPGARIsSSsFsRV in Keratin_2_head (in vitro, human kinase); S51 ssssFRGsLGGFGGA in Keratin_2_head (in vitro, human kinase)
- Nefl: S42 TARsAySsySAPVsS in Filament_head (in vitro); S50 ySAPVsSsLSVRRsY in Filament_head (in vitro); S436 QSSsyLMsARAFPAy (in vitro); S13 YEPYFSTsYkRRYVE in Filament_head (in vitro); S3 _____MSsFSYEPYF (in vitro)
- Kcnj4: S444 NISYRREsAI_____ (in vitro, human kinase)
- Creb1 (cAMP responsive element binding protein 1): S133 EILsRRPsYRkILND in pKID (in vivo and in vitro, human kinase); S129 QKRREILsRRPsYRk in pKID (in vitro, human kinase); S133 EILsRRPsYRkILND in pKID (in vivo and in vitro)
- Pfkfb1: S33 VLQRRRGsSIPQFTN in 6PF2K (in vitro, human kinase); S33 VLQRRRGsSIPQFTN in 6PF2K (in vitro, cow kinase)
- Stxbp5: S724 GSSSPHNsDDEQKVN (in vitro, human kinase)
- Gbf1: S174 ICFEMRLsELLRKSA in DCB (in vitro, cow kinase)
- Pah (phenylalanine hydroxylase): S16 GVLSRKLsDFGQETS (in vitro, human kinase); S16 GVLSRKLsDFGQETS (in vitro, pig kinase); S16 GVLSRKLsDFGQETS (in vitro)
- Plin1: S277 QVVSRRQsEVRVPWL in Perilipin (in vivo, mouse kinase); S81 EPVVRRLsTQFTAAN in Perilipin (in vivo, mouse kinase); S223 PSLLRRVstLANTLS in Perilipin (in vivo, mouse kinase)
- Grik2: S715 FMSSRRQsVLVKSNE in Lig_chan (in vivo, human kinase); S856 NAQLEKRsFCSAMVE (in vitro); S868 MVEELRMsLKCQRRL (in vitro)
- Kcnj10: S377 sALSVRIsNV_____ (in vivo, human kinase)
- Cldn16: S217 AGVSMAKsyKAPRTE (in vivo and in vitro, human kinase)
- Nf2 (NF2, moesin-ezrin-radixin like (MERLIN) tumor suppressor): S514 DTDMKRLsMEIEKEK in ERM_C (in vivo)
- Tph1: S58 RKSKRRNsEFEIFVD (in vitro, human kinase)
- Map1lc3a: S12 RPFKQRRsFADRCKE (in vitro, human kinase)
- Ppp1r9b: S100 LsLPRAssLNENVDH (in vitro, human kinase); S94 SDRGVRLsLPRAssL (in vivo and in vitro, human kinase); S177 LLRQERAsLQDRKLD (in vivo and in vitro, human kinase)
- Gria1: S863 TSTLPRNsGAGASGG (in vivo and in vitro, human kinase); S863 TSTLPRNsGAGASGG (in vivo)
- Cbx3: S93 KDGTKRKsLsDsESD (in vivo and in vitro)
- Kcna4: S229 FFDRNRPsFDAILYY in BTB_2 (in vitro)
- Itpr1 (inositol 1,4,5-trisphosphate receptor, type 1): S1589 RNAARRDsVLAASRD (in vitro, human kinase); S1756 RPSGRREsLTSFGNG (in vitro, human kinase)
- Trpc6: T69 RLTHRRQtVLREKGR (in vivo, human kinase)
- Grm7: S862 NVQKRKRsFKAVVTA (in vitro, human kinase)
- Nfkb1: S336 FVQLRRKsDLETSEP in RHD_dimer (in vivo, human kinase)
- Hsp90aa1: S211 kEIVkKHsQFIGYPI in HSP90 (in vitro, cow kinase); S263 PEIEDVGsDEEEEEK in HSP90 (in vitro, cow kinase)
- Lpp: S117 TLEERRssLDAEIDS (in vitro, cow kinase)
- Pdia6: S375 kFALLKGsFSEQGIN (in vitro, cow kinase); S88 VNADKHQsLGGQYGV in Thioredoxin (in vitro, cow kinase)
- Ppp1r1a: T35 QIRRRRPtPATLVLT in DARPP-32 (in vivo)
- Nkx2-1: S337 DLAHHAAsPAALQGQ (in vivo, human kinase); T9 SMSPKHTtPFsVSDI (in vitro)
- Ckb: S178 GRYYALKsMTEAEQQ in ATP-gua_Ptrans (in vitro, cow kinase)
- Rfc1: S361 GSPTKREsVsPEDSE (in vivo and in vitro, human kinase); S245 TKKARKDsEEGESFs (in vivo and in vitro, human kinase)
- Rcn2: S71 EQQRRLQsIIkKIDS in EF-hand_5 (in vitro, cow kinase)
- Gjb1: S233 NPPSRKGsGFGHRLs (in vivo and in vitro, cow kinase)
- Ryr2: S2804 IsQTsQVsIDAAHGY (in vivo and in vitro, human kinase); S2798 yNRTRRIsQTsQVsI (in vivo and in vitro, human kinase); S2021 TIRGRLLsLVEKVTY (in vitro); S2798 yNRTRRIsQTsQVsI (in vivo)
- Cacna1d: T2147 EMESAAStLLNGsVC in CAC1F_C (in vitro, human kinase); S45 GPTSQPNssKQtVLs (in vitro, human kinase); S121 PIRRACIsIVDWKPF (in vitro, human kinase); T504 KRRGAAKtGPSGCRR (in vitro, human kinase); S923 IAPIPEGsAFFILsK (in vitro, human kinase); S858 EVNQIANsDNKVtID (in vitro, human kinase); S1944 DSPIGYDsRRsPRRR in CAC1F_C (in vitro, human kinase); S519 WGQAIsKsKLRSHGA (in vitro, human kinase); S517 RRWGQAIsKsKLRSH (in vitro, human kinase); T443 KGYLDWItQAEDIDP (in vitro, human kinase); T49 QPNssKQtVLsWQAA (in vitro, human kinase); S929 GsAFFILsKTNPIRV (in vitro, human kinase); S46 PTSQPNssKQtVLsW (in vitro, human kinase); S1743 VNSDRREsLQQTNTT in CAC1F_C (in vivo and in vitro, human kinase); S2152 AStLLNGsVCPRANG in CAC1F_C (in vitro, human kinase); S1964 PPSHRRSsFNFECLR in CAC1F_C (in vivo and in vitro, human kinase); S1788 HNHHNHNsIGKQVPt in CAC1F_C (in vitro, human kinase); T863 ANsDNKVtIDDYQEE (in vitro, human kinase); T1795 sIGKQVPtSTNANLN in CAC1F_C (in vitro, human kinase); S1816 AAHGKRPsIGDLEHV in CAC1F_C (in vivo and in vitro, human kinase); S52 ssKQtVLsWQAAIDA (in vitro, human kinase); S2165 NGDMGPIsHRQDYEL in CAC1F_C (in vitro, human kinase); S1703 PEIRRAIsCDLQDDE in CAC1F_C (in vitro, human kinase)
- Cacna1b (calcium voltage-gated channel subunit alpha1 B): S2126 SEKQRFYsCDRFGsR (in vitro, human kinase)
- Nlgn2 (neuroligin 2): S714 ELRCRRLsPPGGSGS (in vivo and in vitro, human kinase)
- Map2: S184 KSPEKRSsLPRPsSI (in vitro, human kinase); S435 VASPRRLsNVsSSGs (in vitro, human kinase); T220 ISSARRTtRSEPIRR (in vitro, human kinase)
- Thop1: S644 VGMDYRTsILRPGGS in Peptidase_M3 (in vitro, human kinase); S644 VGMDYRTsILRPGGS in Peptidase_M3 (in vivo and in vitro)
- Hsp90ab1: S452 stNRRRLsELLRYHT in HSP90 (in vitro, cow kinase)
- Actg2 (actin gamma 2, smooth muscle): S200 ILTERGysFVTtAER in Actin (in vitro, cow kinase); S34 APRAVFPsIVGRPRH in Actin (in vitro, cow kinase)
- Pde3b: S302 GKMFRRPsLPCISRE (in vitro)
- Gabbr2: S892 EHIQRRLsLQLPILH (in vitro, human kinase)
- Kcnj1: S200 RVANLRKsLLIGSHI in IRK_C (in vivo and in vitro, human kinase); S219 RVANLRKsLLIGSHI in IRK_C (in vivo, human kinase); S294 ATCQVRTsYVPEEVL in IRK_C (in vivo and in vitro, human kinase); S313 ATCQVRTsYVPEEVL in IRK_C (in vivo, human kinase); S44 RQRARLVsKEGRCNI in IRK (in vivo, human kinase); S25 RQRARLVsKEGRCNI in IRK (in vivo and in vitro, human kinase)
- Itpka: S119 LQQPRRLsTSSLSST (in vivo and in vitro, human kinase)
- H3c10: S10 tkQTARkstGGkAPR in Histone (in vivo and in vitro)
- Hspb1: S86 RALNRQLssGVsEIR (in vitro, cow kinase); S15 FsLLRsPsWEPFRDW (in vitro, cow kinase); S102 TADRWRVsLDVNHFA in HSP20 (in vitro, cow kinase); T147 RCFTRKYtLPPGVDP in HSP20 (in vitro, cow kinase)
- Neto2: S409 SLREKEIsADLADLS (in vivo, human kinase); S409 SLREKEIsADLADLS (in vitro, cow kinase)
- Chrna7 (cholinergic receptor nicotinic alpha 7 subunit): S365 QHKPRRCsLASVELS in Neur_chan_memb (in vitro)
- Atp1a1: S943 ICKTRRNsVFQQGMK in Cation_ATPase_C (in vitro, human kinase); S943 ICKTRRNsVFQQGMK in Cation_ATPase_C (in vitro, cow kinase); S943 ICKTRRNsVFQQGMK in Cation_ATPase_C (in vitro)
- Tnni3 (troponin I3, cardiac type): S23 PAPVRRRssANYRAY in Troponin-I_N (in vitro, human kinase); S24 APVRRRssANYRAYA in Troponin-I_N (in vitro, human kinase)
- Grm2: S843 GSAAPRAsANLGQGS (in vivo and in vitro); S675 AQRPRFIsPASQVAI in 7tm_3 (in vitro)
- Aldoa: S46 sIAkRLQsIGTENTE in Glycolytic (in vitro, cow kinase)
- Abcc9 (ATP binding cassette subfamily C member 9): T632 FESCKKHtGVQsKPI (in vitro, human kinase); S636 KKHtGVQsKPINRKQ (in vitro, human kinase)
- Star: S55 MGQVRRRssLLGSQL (in vitro, human kinase); S194 RCTKRRGsTCVLAGM in START (in vitro, human kinase); S276 HLRKRLEsSPASEAQ in START (in vitro, human kinase); S56 GQVRRRssLLGSQLE (in vitro, human kinase)
- Cavin2: S332 GsFTEGLsEAsLPSG (in vitro, cow kinase); S51 EEAIRDNsQVNAVTV (in vitro, cow kinase)
- Nefm: S2 ______MsYTLDSLG (in vitro); S609 AKsPVPKsPVEEVKP (in vitro); S604 EKPEKAKsPVPKsPV (in vitro); S767 VTNGLDVsPAEEKKG (in vitro); S667 PDKKKAEsPVKEKAV (in vitro); S47 SWSRGSPstVSSSYK in Filament_head (in vitro)
- Aqp2: S256 REVRRRQsVELHsPQ (in vitro, human kinase); S269 PQsLPRGskA_____ (in vitro); S261 RQsVELHsPQsLPRG (in vitro); S264 VELHsPQsLPRGskA (in vitro); S256 REVRRRQsVELHsPQ (in vivo and in vitro)
- Pawr: T155 LREKRRStGVVNIPA (in vivo and in vitro, human kinase)
- Des: S81 LGTTRAPsYGAGELL in Filament_head (in vitro, cow kinase)
- Grm3: S845 RLHLNRFsVSGTATT (in vitro)
- Rps19: S59 WFYTRAAsTARHLYL in Ribosomal_S19e (in vitro, human kinase); S90 QRNGVRPsHFSRGSK in Ribosomal_S19e (in vitro, human kinase)
- Gata4: S261 IKPQRRLsASRRVGL (in vitro); S261 IKPQRRLsASRRVGL (in vivo, mouse kinase)
- Pdc: S73 ERMSRKMsIQEYELI in Phosducin (in vitro, human kinase); S54 KEILRQMsSPQSRDD in Phosducin (in vitro, human kinase); S73 ERMSRKMsIQEYELI in Phosducin (in vivo, cow kinase); S73 ERMSRKMsIQEYELI in Phosducin (in vitro)
- Scn2a: S610 DNDSRRDsLFVPHRH in Na_trans_cytopl (in vitro, cow kinase); S573 LFsPrRNsRAsLFNF in Na_trans_cytopl (in vitro, cow kinase); S687 EIRKRRsssyHVsMD in Na_trans_cytopl (in vitro, cow kinase); S610 DNDSRRDsLFVPHRH in Na_trans_cytopl (in vivo); S554 TYEKRFssPHQsLLS (in vivo); S573 LFsPrRNsRAsLFNF in Na_trans_cytopl (in vivo); S623 RHGERRPsNVSQASR in Na_trans_cytopl (in vivo); S687 EIRKRRsssyHVsMD in Na_trans_cytopl (in vivo)
- Cyp3a23-3a1: S393 GVFMPKGsVVMIPSY in p450 (in vitro)
- Syt7: S103 RRTEPRSsVSDLVNS (in vivo)
- Ahnak: S5038 EGPKVRGsLGATGEL (in vitro, cow kinase); T159 ITVTRRVtAYTVDVT (in vitro, cow kinase); S136 KIKPRLRsEDGVEGD (in vitro, cow kinase)
- Prl: S206 IRCLRRDsHKVDNYL in Hormone_1 (in vitro)
- Actg1: S33 APRAVFPsIVGRPRH in Actin (in vitro, cow kinase)
- Rela: S276 SMQLRRPsDRELSEP in RHD_dimer (in vivo, human kinase); S276 SMQLRRPsDRELSEP in RHD_dimer (in vivo)
- Kcnj12: S425 ERPYRREsEI_____ (in vitro, human kinase)
- Stmn2: S97 AAEGRRKsQEAQVLK in Stathmin (in vitro, human kinase); S50 KQINKRAsGQAFELI in Stathmin (in vitro, human kinase); S97 AAEGRRKsQEAQVLK in Stathmin (in vitro); S50 KQINKRAsGQAFELI in Stathmin (in vitro)
- Gnmt: S10 DSVYRTRsLGVAAEG (in vitro, human kinase)
- Stmn1: S63 AAEERRKsHEAEVLk in Stathmin (in vivo, human kinase); S63 AAEERRKsHEAEVLk in Stathmin (in vitro); S16 kELEKRAsGQAFELI in Stathmin (in vitro)
- Prkar2b: S112 NRFTRRAsVCAEAyN (in vitro)
- Snap25: T138 GGFIRRVtNDARENE in SNAP-25 (in vivo, cow kinase); T138 GGFIRRVtNDARENE in SNAP-25 (in vivo)
- Dctn1: S19 TPSGSRMsTEASARP (in vivo and in vitro)
- Cp: T668 SKGERRDtANLFPHK (in vitro, cow kinase)
- Park7: S155 kDGLILtsRGPGTSF in DJ-1_PfpI (in vitro, cow kinase); T154 EkDGLILtsRGPGTS in DJ-1_PfpI (in vitro, cow kinase)
- Myf6: S221 SSLQRLssIVDSISS (in vitro); S220 SSSLQRLssIVDSIS (in vitro); S89 CKTCKRKsAPTDRRK in Basic (in vitro)
- Prkaca: T198 RVKGRtWtLCGTPEY in Pkinase (in vitro, cow kinase)
- Nr4a1: S350 GRRGRLPsKPKQPPD (in vitro); S340 KEVVRTDsLKGRRGR (in vitro)
- Pth1r: S491 KRKARsGsssYsYGP (in vitro, cow kinase); S473 VQAEIRKsWsRWTLA (in vitro, cow kinase); S475 AEIRKsWsRWTLALD (in vitro, cow kinase)
- Ipo13: S193 RKGLVRAsLAVECGA in Xpo1 (in vivo, human kinase); S193 RKGLVRAsLAVECGA in Xpo1 (in vitro)
- Serpina3c: S313 ELRMPKFsISTDYNL in Serpin (in vitro, cow kinase)
- Trpv1: S820 QLKHYTGsLkPEDAE (in vitro, cow kinase); S116 PRLYDRRsIFDAVAQ (in vivo and in vitro, cow kinase); T144 QRSKKRLtDSEFKDP in Ank_2 (in vitro, cow kinase); S502 YFLQRRPsLKSLFVD in Ion_trans (in vitro, cow kinase); S774 EGVKRTLsFSLRSGR (in vitro, cow kinase); T370 RHLSRKFtEWAYGPV (in vivo and in vitro, cow kinase); S6 __MEQRAsLDSEESE (in vitro, cow kinase)
- Slc38a3: S52 KGFLQQSsSKEPHFT (in vivo)
- Npr3: T505 FRKKYRItIERRNHQ (in vivo)
- Acta1: S35 APRAVFPsIVGRPRH in Actin (in vitro, cow kinase); S201 ILTERGysFVTtAER in Actin (in vitro, cow kinase)
- Syn2: S10 NFLRRRLsDSSFIAN in Synapsin_N (in vitro)
- Arpp19: S104 DLPQRKPsLVASkLA in Endosulfine (in vitro, human kinase)
- Tnp2 (transition protein 2): S109 HRAkRRSsGRRYK__ in TP2 (in vitro); T101 AVRRRKRtHRAkRRS in TP2 (in vitro)
- Slc2a4: S488 ATFRRtPsLLEQEVK (in vitro, cow kinase)
- Gsk3a: S21 SGRARtssFAEPGGG (in vivo and in vitro, human kinase); S21 SGRARtssFAEPGGG (in vivo)
- Rcn3: S117 QQRHIRDsVSAAWHT (in vitro, cow kinase)
- Ppp1r1b (protein phosphatase 1, regulatory (inhibitor) subunit 1B): T34 MIRRRRPtPALLFRV in DARPP-32 (in vitro, human kinase); S137 EEDEEEDsQAEVLKG in DARPP-32 (in vitro, cow kinase); T34 MIRRRRPtPALLFRV in DARPP-32 (in vitro, cow kinase); T34 MIRRRRPtPALLFRV in DARPP-32 (in vitro, mouse kinase)
- Slc8a1: T731 VDKLIKKtNLALVVG (in vitro, human kinase)
- Ndufs3: S59 DVTHkRLsAFGEYVA (in vitro, cow kinase)
- Afm: T363 YDYSRRHtELSTPEL in Serum_albumin (in vitro, cow kinase)
- Hnf4a: S143 RISTRRssYEDSSLP (in vitro, human kinase); S142 DRISTRRssYEDSSL (in vitro, human kinase)
- Ganab: S769 GSPESRLsFQHDPET (in vitro, cow kinase)
- Pou1f1: T220 RKRKRRTtISIAAKD in Homeodomain (in vitro); S115 KQELRRKsKLVEEPI (in vitro)
- Eef2k: S365 sPRIRTLsGSRPPLL (in vitro); S499 RLHLPRPsAVALEVQ (in vitro)
- Flna: S1518 YVPSREGsYSISVLY in Filamin (in vitro, cow kinase); T2328 SGDARRLtVSSLQES in Filamin (in vitro, cow kinase); S2144 TRRRRAPsVANVGsH in Filamin (in vitro, cow kinase); S2515 VTGPRLVsNHSLHET (in vitro, cow kinase); S343 NDKNRTFsVWYVPEV in Filamin (in vitro, cow kinase); S2607 HMGSRLYsVSYLLKD in Filamin (in vitro, cow kinase)
- Gria4: S862 TRNKARLsITGSVGE (in vivo and in vitro, human kinase); S862 TRNKARLsITGSVGE (in vivo)
- Lipe (lipase E, hormone sensitive type): S863 LTESMRRsVsEAALA (in vitro, human kinase); S960 GFHPRRssQGVLHMP in Abhydrolase_3 (in vitro); S863 LTESMRRsVsEAALA (in vitro); S959 DGFHPRRssQGVLHM in Abhydrolase_3 (in vitro); S865 ESMRRsVsEAALAQP (in vitro)
- Syt12: S97 GPPSRKGsLsIEDTF (in vitro, human kinase)
- Ptpn5: S49 GLQERRGsNVSLTLD (in vivo and in vitro)
- Myl12b: T19 KKRPQRAtsNVFAMF (in vitro, cow kinase); S20 KRPQRAtsNVFAMFD (in vitro, cow kinase)
- Camkk1: S52 PPRARAAsVIPGsAs (in vitro, human kinase); S475 RREERSMsAPGNLLL (in vitro, human kinase); S74 SLSARKFsLQERPAG (in vitro, human kinase); T108 PRAWRRPtIESHHVA (in vitro, human kinase); S458 KSMLRKRsFGNPFEP (in vitro, human kinase); T108 PRAWRRPtIESHHVA (in vitro, cow kinase); T108 PRAWRRPtIESHHVA (in vivo); S458 KSMLRKRsFGNPFEP (in vivo)
- Actb: S33 APRAVFPsIVGRPRH in Actin (in vitro, cow kinase)
- Ceacam1: S449 ALAYFLYsRKTGGGS (in vivo, mouse kinase)
- Nolc1 (nucleolar and coiled-body phosphoprotein 1): S627 KKGEKRAssPFRRVR (in vivo, human kinase); S113 AAPAKRAsLPQHAGk (in vitro, cow kinase); S628 KGEKRAssPFRRVRE (in vitro, cow kinase); S627 KKGEKRAssPFRRVR (in vitro, cow kinase)
- Pak1: T422 PEQSKRstMVGTPYW in Pkinase (in vivo)
- Canx: S582 EDEILNRsPRNRKPR (in vitro, cow kinase)
- Glud1: T206 EkITRRFtMELAkkG in ELFV_dehydrog_N (in vitro, cow kinase)
- Grin2c (glutamate ionotropic receptor NMDA type subunit 2C): S1231 SCTWRRVssLEsEV_ (in vitro, human kinase)
- Dstn: S147 PEDLNRTsIAEKLGG in Cofilin_ADF (in vitro, cow kinase)
- Pde4a: S140 TTSQRREsFLYRSDs (in vivo, human kinase)
- Cacnb2: S529 KKSQHRSssATHQNH (in vivo and in vitro, human kinase); S530 KSQHRSssATHQNHR (in vivo and in vitro, human kinase); S529 KKSQHRSssATHQNH (in vitro, cow kinase); S530 KSQHRSssATHQNHR (in vitro, cow kinase); S510 RSAPRSAsQAEEEPC (in vitro, cow kinase)
- Kcnn4: S332 KHtRRKDsRAARRHQ in CaMBD (in vivo, human kinase); T327 AWMYYKHtRRKDsRA in CaMBD (in vitro); S312 YAKEMKEsAARLLQE in CaMBD (in vitro); T348 KMLAAIHtFRQVRLK in CaMBD (in vitro); S332 KHtRRKDsRAARRHQ in CaMBD (in vitro)
- Serpinf1: T227 KFDSRKttLQDFHLD in Serpin (in vitro, cow kinase); T226 TKFDSRKttLQDFHL in Serpin (in vitro, cow kinase)
- Acaca: S1192 TSHPNRMsFASNLNH in ACC_central (in vitro, human kinase); S77 LAFHMRSsMsGLHLV (in vitro, human kinase); S77 LAFHMRSsMsGLHLV (in vitro); S1200 IPtLNRMsFASNLNH in ACC_central (in vitro)
- Kcnj16: S417 LNRISMEsQM_____ (in vivo)
- Pde4b: S133 GHSQRREsFLYRSDs (in vivo)
- Pdlim4: S119 PATsRRssIsGIsLE (in vitro, cow kinase); S118 sPATsRRssIsGIsL (in vitro, cow kinase)
- Flnc: T2413 SDDARRLtVTSLQET in Filamin (in vitro, cow kinase)
- Ppp1r12a: S696 QARQSRRstQGVTLT (in vivo, human kinase); T697 ARQSRRstQGVTLTD (in vivo, human kinase); S854 RPREKRRstGVSFWT (in vitro, cow kinase); S696 QARQSRRstQGVTLT (in vitro, cow kinase); T855 PREKRRstGVSFWTQ (in vitro, cow kinase); T697 ARQSRRstQGVTLTD (in vitro, cow kinase); S669 EVRERRRsYLTPVRD (in vitro)
- Mybpc3: S279 RSAFRRTsLAGTGRR (in vivo and in vitro, mouse kinase); S307 SSLLKKSsFRRDsKL (in vivo and in vitro, mouse kinase)
- Snapin: S50 HVHAVREsQVELREQ in Snapin_Pallidin (in vitro, mouse kinase)
- Syn3: S9 NFLRRRLsDSSFVAN in Synapsin_N (in vitro)
- Fxyd1: S83 EEGtFRSsIRRLstR (in vivo, human kinase); S88 RSsIRRLstRRR___ (in vivo and in vitro, human kinase); S88 RSsIRRLstRRR___ (in vitro)
- Gja1: S365 IVDQRPssRAssRAs (in vivo and in vitro, human kinase); S368 QRPssRAssRAssRP (in vivo and in vitro, human kinase); S369 RPssRAssRAssRPR (in vivo and in vitro, human kinase); S373 RAssRAssRPRPDDL (in vivo and in vitro, human kinase)
- Fkbp9: S277 SCERRSQsGDFLRYH in FKBP_C (in vitro, cow kinase)
- Gsk3b: S9 SGRPRTTsFAESCKP (in vitro, human kinase); S9 SGRPRTTsFAESCKP (in vivo)
- Vim: S412 EGEESRIsLPLPNFs (in vitro, cow kinase)
- Pgm5 (phosphoglucomutase 5): T31 GGGLRRPtGLFEGQR in PGM_PMM_I (in vitro, cow kinase)
- Itih4: S225 TLSQQRKsQNEQDTV (in vitro, cow kinase)
- Cacna1c (calcium voltage-gated channel subunit alpha1 C): S1927 ASLGRRAsFHLECLK in CAC1F_C (in vivo and in vitro, human kinase); S1927 ASLGRRAsFHLECLK in CAC1F_C (in vivo)
- Actn4 (actinin alpha 4): S423 EkFRQKAsIHEAWTD in Spectrin (in vitro, cow kinase)
- Rasgrp2: S116 QEGNRRHsSLIDIES (in vivo, human kinase); S586 PRPGRRSsRPPEIRE (in vivo, human kinase)
- Rph3a: S234 GPPTRRAsEARMSTT (in vitro, human kinase); S274 QGLRRANsVQASRPA (in vitro, human kinase); S234 GPPTRRAsEARMSTT (in vitro)
- Cebpb: S105 AKPSKKPsDYGyVsL (in vitro); S240 NNIAVRKsRDKAKMR in bZIP_2 (in vitro)
- Ppp1r9a: S461 ANRKIKFsCAPIKVF in PDZ_5 (in vivo and in vitro)
- Srebf1 (sterol regulatory element binding transcription factor 1): S308 IEKRYRSsINDKIVE in HLH (in vitro, human kinase); S332 IEKRYRssINDKIVE in HLH (in vitro, human kinase); S331 AIEKRYRssINDKIV in HLH (in vitro, human kinase)
- Fetub: S303 SITAPRGsIQHLPEQ (in vitro, cow kinase)
- Fbp1: S357 AREsPVHsICDELF_ (in vitro, pig kinase); S339 YNkDKAKsRPsLPLP (in vitro, pig kinase); S342 DKAKsRPsLPLPQSR (in vitro, pig kinase); S357 AREsPVHsICDELF_ (in vitro); S342 DKAKsRPsLPLPQSR (in vitro)
- Hmgcr: S871 SHMVHNRsKINLQDL (in vitro)
- Lrpap1: S245 LDRLRKVsHQGYGPA in Alpha-2-MRAP_C (in vitro, cow kinase)
- Cyp2b1: S128 WKALRRFsLATMRDF in p450 (in vitro, human kinase)
- Kcnj8 (potassium inwardly-rectifying channel, subfamily J, member 8): T234 IQVVKKTtTPEGEVV in IRK_C (in vitro, human kinase); S385 NsLRKRNsMRRNNsM (in vitro, human kinase)
- Coro1c: S354 IMTVPRKsDLFQDDL in WD40_4 (in vitro, cow kinase)
- Pdzk1: S509 PARDRTLsAAsHsss (in vivo and in vitro, human kinase)
- Kcnn2: S465 QAIHQLRsVKMEQRK in CaMBD (in vivo, human kinase)
- Pex5l: S237 ALLsRNHsLEEEFER (in vitro)
- Grin1: S897 sFKRRRssKDtSTGG (in vitro, cow kinase)
- Eef1b2: S106 DDIDLFGsDDEEEsE in EF-1_beta_acid (in vitro, cow kinase); S140 KPAVVAKssILLDVK (in vitro, cow kinase); S141 PAVVAKssILLDVKP in EF1_GNE (in vitro, cow kinase)
- Rgs14: T494 GSTGKRQtCDIEGLV (in vitro, human kinase); S258 NSALRREsQGSLNSS (in vitro, human kinase)
- Mylk: S1431 LATCRSTsFNVQDLL in fn3 (in vitro, cow kinase); S1819 GRKSsTGsPTsPINA (in vitro, cow kinase)
- Mcam: S95 GEYEHRLsLHGPGAT in V-set (in vitro, cow kinase); S85 VHQGKGQsEPGEYEH in V-set (in vitro, cow kinase); S426 LNRTRRVsVGIFGSP (in vitro, cow kinase)
- Rps6: S236 AKRRRLssLRAstsK (in vitro, human kinase); S235 IAKRRRLssLRAsts (in vitro, cow kinase); S240 RLssLRAstsKsESs (in vitro, cow kinase); S236 AKRRRLssLRAstsK (in vitro, cow kinase)
- Kcnd2: S552 VSGsHRGsVQELSTI (in vivo, human kinase)
- Eef1g: S298 DEFkRKYsNEDTLSV in EF1G (in vitro, cow kinase)
- Syn1: S9 NYLRRRLsDSNFMAN in Synapsin_N (in vitro)
- Ppara: T129 CKGFFRRtIRLKLAY in zf-C4 (in vitro, human kinase); S163 CRFHKCLsVGMSHNA in zf-C4 (in vitro, human kinase)
- Rims1: S413 ARHERRHsDVALPHT (in vivo)
- Clip1: S311 ASLKRsPsAssLSSM (in vivo); S311 ASLKRsPsAssLSSM (in vitro, mouse kinase)
- Cask: S562 MLREMRGsITFKIVP in PDZ (in vitro, human kinase); T724 LPAFKRKtLVLLGAH in Guanylate_kin (in vivo and in vitro, human kinase)
- Pln: S16 RSAIRRAstIEMPQQ in Phospholamban (in vivo)
- Ttn: S3658 ETSARGLsVQAFDSE (in vitro, human kinase); T3952 SDLLSKEtLFSSIPK (in vitro, human kinase); S3897 LRTEEGKsLsFPLAL (in vitro, human kinase); S3899 TEEGKsLsFPLALEE (in vitro, human kinase)
- Rasgrf1: S898 KEIYRRMsLANTGYS (in vivo and in vitro, human kinase)
- Csnk1d: S370 MERERKVsMRLHRGA (in vivo and in vitro, human kinase)
- Ces1d: S506 ANFARNGsPNGGGLP in COesterase (in vitro, human kinase)
- Sik1: S577 FQEGRRAsDTSLTQG (in vivo, human kinase); S577 FQEGRRAsDTSLTQG (in vivo, mouse kinase)
- Anxa1: T216 AGERRKGtDVNVFNT in Annexin (in vitro, cow kinase)
- Rpn1: S65 GGSTARAssFVLALE in Ribophorin_I (in vitro, cow kinase); S66 GSTARAssFVLALEP in Ribophorin_I (in vitro, cow kinase)
- Zyx: S144 QPREKVssIDLEIDS (in vitro, cow kinase); S143 PQPREKVssIDLEID (in vitro, cow kinase)
- Shank3: S685 PPPKRAPsTTLTLRS (in vivo and in vitro, human kinase); S685 PPPKRAPsTTLTLRS (in vitro)
- Dnm1l: S656 VPVARKLsAREQRDC (in vivo and in vitro, human kinase); S656 VPVARKLsAREQRDC (in vivo)
- Dnajc5: S10 DQRQRsLsTsGEsLY (in vivo, human kinase); S10 DQRQRsLsTsGEsLY (in vivo and in vitro)
- Cavin1: T304 DKLRKsFtPDHVVyA in PTRF_SDPR (in vitro, cow kinase); S368 TDLLRGssPDVHTLL (in vitro, cow kinase); S302 SRDKLRKsFtPDHVV in PTRF_SDPR (in vitro, cow kinase); S367 ETDLLRGssPDVHTL (in vitro, cow kinase)
- Pebp1: S51 TQVMNRPssIsWDGL in PBP (in vivo, human kinase); S51 TQVMNRPssIsWDGL in PBP (in vitro)
- Synm: S777 EVDDVsPsPKGFIEE (in vitro, cow kinase)
- Scn5a: S526 TSMRPRSsRGsIFTF in Na_trans_cytopl (in vivo and in vitro); S529 RPRSsRGsIFTFRRR in Na_trans_cytopl (in vivo and in vitro)
- Hspb6 (heat shock protein family B (small) member 6): S16 PsWLRRAsAPLPGFS in Crystallin (in vivo)
- Atp5pf: S57 YkAKRLAsGGPVDTG in ATP-synt_F6 (in vitro, cow kinase)
- Slc9a3 (solute carrier family 9 member A3): S552 AEGERRGsLAFIRSP (in vivo, human kinase); S605 SLEQRRRsIRDTEDM (in vivo, human kinase); S552 AEGERRGsLAFIRSP (in vitro); S605 SLEQRRRsIRDTEDM (in vitro)
- Slc2a2: S503 EFRKKsGsAPPRKAt (in vivo and in vitro); S489 VPETKGKsFDEIAAE in Sugar_tr (in vivo and in vitro); T510 sAPPRKAtVQMEFLG (in vivo and in vitro); S501 AAEFRKKsGsAPPRK (in vivo and in vitro)
- Camkk2: T144 PRMPRRPtVESHHVS (in vitro, cow kinase); T144 PRMPRRPtVESHHVS (in vivo and in vitro)
- Myh11: T1763 sDRVRKAtLQAEQLS in Myosin_tail_1 (in vitro, cow kinase)
- Men1 (menin 1): S487 RRGPRREsKPEEPPP in Menin (in vivo and in vitro, human kinase)
- Actn1: S404 EkFRQKAsIHEAWTD in Spectrin (in vitro, cow kinase)
- Th: S153 LSSVRRVsDDVRSAR (in vitro, human kinase); S40 RFIGRRQsLIEDARK in TOH_N (in vitro, human kinase); S40 RFIGRRQsLIEDARK in TOH_N (in vivo and in vitro)
- Cacng2: T321 NTANRRTtPV_____ (in vitro, human kinase); T321 NTANRRTtPV_____ (in vivo and in vitro)
- Plcb3: S1105 LDRKRNNsISEAKTR in PLC-beta_C (in vitro)
- Nos3: S632 WRRKRKEsSNTDSAG in Flavodoxin_1 (in vitro, human kinase); S1176 TSRIRtQsFsLQERQ (in vitro, human kinase); S614 SYKIRFNsVSCSDPL in Flavodoxin_1 (in vitro, human kinase)
- Slc6a3: S7 _MsKsKCsVGPMssV (in vitro, human kinase)
